bisphenol A
Onychostoma barbatulum, Comparative Toxicogenomics Database, MeSH C006780

Bisphenol A results in increased expression of mRNA:
- ESR1, ESR2 (PMID 17258427)
